Pathway: flavonoid biosynthesis
Organism: Ipomoea cordatotriloba (Tievine)

Class: Secondary metabolite biosynthesis

Member: Chalcone synthase A, gene CHSA, UniProt P48393, EC 2.3.1.74
  (E)-4-coumaroyl-CoA + 3 malonyl-CoA + 3 H(+) = 2',4,4',6'-tetrahydroxychalcone + 3 CO2 + 4 CoA [RHEA:11128]
Member: Chalcone synthase B, gene CHSB, UniProt P48394, EC 2.3.1.74
  (E)-4-coumaroyl-CoA + 3 malonyl-CoA + 3 H(+) = 2',4,4',6'-tetrahydroxychalcone + 3 CO2 + 4 CoA [RHEA:11128]
